Pathway: prephenate biosynthesis
Organism: Petunia hybrida (Petunia)

Class: Metabolic intermediate biosynthesis

Sub-pathway: prephenate from chorismate
Step 1 of 1: Chorismate mutase 1, chloroplastic, gene CM1, UniProt D2CSU4, EC 5.4.99.5
  chorismate = prephenate [RHEA:13897] PMID:19811620
  Regulation: Allosterically activated by tryptophan but not by tyrosine and phenylalanine.
  Location: Plastid, chloroplast stroma
  Function: Component of the floral volatile benzenoid/phenylpropanoid (FVBPs) biosynthetic pathway (PubMed:19811620). Mediates the conversion of chorismate to prephenate, thus coupling metabolites from the shikimate pathway to the synthesis of FVBPs in the corolla (PubMed:19811620).
  Evidence for the pathway: experimental (PMID:19811620)
Step 1 of 1: Chorismate mutase 2, gene CM2, UniProt D2CSU5, EC 5.4.99.5
  chorismate = prephenate [RHEA:13897] PMID:19811620
  Regulation: No allosteric regulation.
  Location: Cytoplasm, cytosol
  Evidence for the pathway: experimental (PMID:19811620)
